Reaction: H2O + trans,trans-Farnesyl diphosphate <-> Diphosphate + Presilphiperfolan-8beta-ol (SABIO-RK)
KEGG Reaction: R09630

Botrytis cinerea: presilphiperfolanol synthase (EC 4.2.3.74), BOT2 (Q6WP50). Source: Sesquiterpene synthase from the botrydial biosynthetic gene cluster of the phytopathogen Botrytis cinerea (PMID 19035644).
  trans,trans-Farnesyl diphosphate + H2O => Presilphiperfolan-8beta-ol + Diphosphate; cofactor Mg2+; rate law Michaelis-Menten; recombinant; pH 7, 30 °C; concentration(trans,trans-Farnesyl diphosphate) 5e-07 to 3.5e-05 M, Km(trans,trans-Farnesyl diphosphate) 6.04e-06 ± 9.8e-07 M, kcat 3.23 ± 0.15 s^-1, concentration(Mg2+) 0.01 M, concentration(unknown compound) 9e-11 M